Mcm3: innate immunity interactions
Curated in InnateDB. Organism: Mus musculus.

- Eed interacts with Mcm3 (physical association). coimmunoprecipitation, stem cell, embryo, PMID 24457600; affinity chromatography technology, PMID 24457600